A compound

## Properties
Formula: C20H17NO6
Exact mass: 367.1056
Mol weight: 367.35

## Classification
Phytochemical compounds > Alkaloids > Alkaloids derived from tyrosine > Isoquinoline alkaloids

Name of this compound: Capnoidine
KEGG compound C09372
Also called: (-)-Adlumidine

## Cross-references
CAS: 485-50-7
PubChem: 11563
ChEBI: 68991
KNApSAcK: C00001830
J-GLOBAL: J1.238.125E
